Myosin heavy chains, class V
Organism: Homo sapiens
Source: HGNC, mainclass

Members (3):
1. MYO5A, MYO5B, MYO5C